EC 3.2.1.B42: Cel9A (BRENDA)

Kostylev, M.; Wilson, D. A distinct model of synergism between a processive endocellulase (TfCel9A) and an exocellulase (TfCel48A) from Thermobifida fusca (2014), Appl. Environ. Microbiol., 80, 339-44 .
Organisms: Thermobifida fusca
Protein: celD (P26221)
Substrates and products: bacterial cellulose + H2O -> cellotetraose + ?
Function: physiological function (Thermobifida fusca cellulases Cel9A and Cel48A display a synergistic cooperation. Cel9A is most effective on fresh bacterial cellulose with a presumably uniform surface at the molecular level. Its processive activity likely erodes the surface and thus reduces its own activity. Cel48A is able to hydrolyze the Cel9A-modified substrate efficiently and replenish the uniform surface required by Cel9A, creating a feedback mechanism)
Names used: Cel9A

Irwin, D.; Shin,D.-H.; Zhang, S.; Barr,b.K.; Sakon,j.; Karplus, P.A.; Wilson, D.B. Roles of the catalytic domain and two cellulose binding domains of Thermomonospora fusca E4 in cellulose hydrolysis (1998), J. Bacteriol., 180, 1709-1714 .
Organisms: Thermobifida fusca
Protein: celD (P26221)
Substrates and products: carboxymethyl cellulose + H2O -> cellotetraose + ?; cellulose + H2O -> cellotetraose + ? (bacterial microcrystalline cellulose); filter paper + H2O -> cellotetraose + ?; swollen cellulose paper + H2O -> cellotetraose + ?
Function: physiological function (enzyme is comprised of a catalytic domain (CD), an internal family IIIc cellulose binding domain (CBD), a fibronectinlike domain, and a family II CBD. Removal of the internal family IIIc CBD decreases activity markedly on every substrate)
Variants: D55C (mutation in proposed catalytic site, low activity, mutant is able to bind bacterial microcrystalline cellulose); Removal of the internal family IIIc CBD decreases activity markedly on every substrate. Constructs which lack the family IIIc CBD have almost no activity on bacterial microcrystalline cellulose
Subunits: x * 90400, calculated from sequence
Molecular weight: 90400 Da (calculated from sequence)
Thermal stability: 56 °C (16 h, 50% of the activity is retained for constructions lacking the type IIIc CBD); 63 °C (16 h, 50% of the activity is retained for constructions containing the type IIIc CBD)
Cloning: expression in Streptomyces lividans and Escherichia coli
Names used: CelD; E4